24-hydroxy-3-oxocholest-4-en-26-oyl-CoA (cpd24000) in ModelSEED biochemistry

formula C48H72N7O19P3S, charge -4, mass 1179.0; SMILES CC(C(=O)SCCNC(=O)CCNC(=O)[C@H](O)C(C)(C)COP(=O)([O-])OP(=O)([O-])OC[C@H]1O[C@@H](n2cnc3c(N)ncnc32)[C@H](O)[C@@H]1OP(=O)([O-])[O-])C(O)CC[C@@H](C)[C@H]1CC[C@H]2[C@@H]3CCC4=CC(=O)CC[C@]4(C)[C@H]3CC[C@]12C; InChIKey LPAPCIXIEIQRQA-OQRFGCRRSA-J

Synonyms: cholest-4-en-24-ol-3-one-26-oyl-CoA

MetaCyc CPD-13694

Consumed in:
- 24-hydroxy-3-oxocholest-4-en-26-oyl-CoA <=> H2O + 3-oxocholest-4,24-dien-26-oyl-CoA (rxn23120, EC 4.2.1.-)
- NAD + 24-hydroxy-3-oxocholest-4-en-26-oyl-CoA <=> NADH + H+ + 3,24-dioxocholest-4-en-26-oyl-CoA (rxn23121, EC 1.1.1.35)
- 24-hydroxy-3-oxocholest-4-en-26-oyl-CoA <=> Propionyl-CoA + 22-oxocholest-4-en-3-one (rxn59743)